MNXR192693: pyrimidine monooxygenase

Reaction: FMN-N5-oxide (MNXM1096345) + (Z)-3-ureidoacrylate (MNXM4213) = FMN-N(5)-peroxide (MNXM1129565) + uracil (MNXM1368456) + H(+) (MNXM1)
Mass and charge balanced.
Compounds:
- FMN-N5-oxide (MNXM1096345; keggC:C22238), C17H21N4O10P, charge 0, SMILES CC1=CC2=C(C=C1C)[N+]([O-])=C1C(=O)NC(=O)N=C1N2C[C@H](O)[C@H](O)[C@H](O)COP(=O)(O)O
- (Z)-3-ureidoacrylate (MNXM4213; chebi:59891), C4H5N2O3, charge -1, SMILES NC(=O)N/C=C\C(=O)[O-]
- FMN-N(5)-peroxide (MNXM1129565; chebi:176498), C17H21N4O11P, charge -2, SMILES CC1=C(C)C=C2C(=C1)N(C[C@H](O)[C@H](O)[C@H](O)COP(=O)([O-])[O-])C1=C(C(=O)NC(=O)N1)N2OO
- uracil (MNXM1368456; chebi:17568), C4H4N2O2, charge 0, SMILES O=C1C=CNC(=O)N1
- H(+) (MNXM1; mnx:PROTON), H, charge 1, SMILES [H+]
EC numbers: 1.14.99.46 (pyrimidine monooxygenase)

The same reaction in each source database:
- KEGG R12545: Uracil + FMN-N5-peroxide <=> Ureidoacrylate + FMN-N5-oxide
